SynGO synapse annotation of Amph
GO-CAM causal activity model. Organism: Mus musculus.
Rationale: The authors generate an amphiphysin I KO mouse. In fig3 they demonstrate that uptake of the endocytic tracer FM2-10 is reduced in synaptosomes prepared from KO mice when compared to wild-type mice. In fig 5 the authors use EM to demonstrate that loading of synaptic vesicles with a fluid phase tracer, HRP is decreased in cortical neurons prepared from amphiphysin KO mice.. Experimental description: From the abstract, "We have now generated amphiphysin 1 knockout mice".

Annotated activities:
1. activity of Amph [cell-based assay, electron microscopy, genetically encoded fluorescent electrophysiology assay, knockout: PMID 11879655]
   part of: synaptic vesicle endocytosis (occurs in neocortex) [PMID 11879655]

Gene products: Amph